CellML model, repository atalagk/CP-openEHR: Biophysical Characteristics of the Pig Kidney Na/Glucose Cotransporter SGLT2 Reveal a Common Mechanism for SGLT1 and SGLT2

Publication: PMID 8955098

This CellML model has been curated, the units are consistent and the model runs in COR and PCEnv. This model recreates the published results.
Abstract: The Na-dependent, low affinity glucose transporter SGLT2 cloned from pig kidney is 76% identical (at the amino acid level) to its high affinity homologue SGLT1. Using two-microelectrode voltage clamp, we have characterized the presteady-state and steady-state kinetics of SGLT2 expressed in Xenopus oocytes. The kinetic properties of the steady-state sugar-evoked currents as a function of external Na and a-methyl-D-glucopyranoside (aMG) concentrations were consistent with an ordered, simultaneous transport model in which Na binds first. Na binding was voltage-dependent and saturated with hyperpolarizing voltages. Phlorizin was a potent inhibitor of the sugar-evoked currents (Ki ~10 mM) and blocked an inward Na current in the absence of sugar. SGLT2 exhibited Na-dependent presteadystate currents with time constants 3-7 ms. Charge movements were described by Boltzmann relations with apparent valence ~1 and maximal charge transfer ~11 nC, and were reduced by the addition of sugar or phlorizin. The differences between SGLT1 and SGLT2 were that (i) the apparent affinity constant (K0.5) for aMG (~3 mM) was an order of magnitude higher for SGLT2; (ii) SGLT2 excluded galactose, suggesting discrete sugar binding; (iii) K0.5 for Na was lower in SGLT2; and (iv) the Hill coefficient for Na was 1 for SGLT2 but 2 for SGLT1. Simulations of the six-state kinetic model previously proposed for SGLT1 indicated that many of the kinetic properties observed in SGLT2 are expected by simply reducing the Na/glucose coupling from 2 to 1.
The original paper reference is cited below:
Biophysical Characteristics of the Pig Kidney Na/Glucose Cotransporter SGLT2 Reveal a Common Mechanism for SGLT1 and SGLT2, M. Mackenzie, D.D.F. Loo, M. Panayotova-Heiermann, and E. M. Wright, 1996, Journal of Biological Chemistry , 271, 32678-32683. PubMed ID: 8955098

Component parameters
  values: k0_12 = 20000 per M per second, k0_21 = 400 per second, k0_23 = 10000 per M per second, k0_32 = 20 per second, k0_34 = 50 per second, k0_43 = 50 per second, k0_45 = 800 per second, k0_54 = 6.7e+06 per M per second, k0_25 = 0.01 per second, k0_52 = 0.17 per second, k0_56 = 48 per second, k0_65 = 50 per M per second, k0_61 = 35 per second, k0_16 = 100 per second, delta = 0.7, alpha_pp = 0, N_C = 8.4e+10, N_Avo = 6.022e+23 per mol, area = 1e+06 um2, n = 1, z_c = -1, z_Na = 1, F = 96485.3 C per mol, R = 8.314 J per K per mol, T = 310 kelvin
  alpha_p = 1 - delta - alpha_pp
  C_T = 1000000 * N_C / N_Avo
  mu = F * V / (R * T)
Component ion_concentrations
  values: V = -0.15 volt, Na_i = 0.01 M, Na_o = 0.1 M, glucose_i = 0 M, glucose_o = 0.001 M
  d(V)/dtime = 0.0001
Component rate_constants
  ks_12 = k0_12 * exp((-n) * alpha_p * mu / 2)
  k_12 = ks_12 * Na_o^n
  k_21 = k0_21 * exp(n * z_Na * alpha_p * mu / 2)
  k_23 = k0_23 * glucose_o
  k_32 = k0_32
  k_34 = k0_34 * exp((-(z_c + n)) * delta * mu / 2)
  k_43 = k0_43 * exp((z_c + n) * delta * mu / 2)
  k_45 = k0_45
  k_54 = k0_54_temp * glucose_i
  k_25 = k0_25 * exp((-(z_c + n)) * delta * mu / 2)
  k_52_temp = k0_52 * exp((z_c + n) * delta * mu / 2)
  k_56 = k0_56 * exp((-n) * z_Na * alpha_pp * mu / 2)
  k_65 = k0_65 * Na_i^n * exp(n * z_Na * alpha_pp * mu / 2)
  k_61 = k0_61 * exp(z_c * delta * mu / 2)
  k_16 = k0_16 * exp((-z_c) * delta * mu / 2)
  k_52 = k0_12 * k_25 * k0_56 * k0_61 / (k0_21 * k0_16 * k0_65)
  k0_54_temp = k0_23 * k_34 * k_45 * k_52 / (k_43 * k_32 * k_25)
Component kinetic_equations
  values: C_1 = 3.923e-09 umol, C_2 = 1.016e-07 umol, C_3 = 1.515e-08 umol, C_4 = 8.912e-10 umol, C_5 = 1.485e-08 umol, C_6_temp = 3.06798e-09 umol
  d(C_1)/dtime = k_21 * C_2 + k_61 * C_6 - (k_12 + k_16) * C_1
  d(C_2)/dtime = k_12 * C_1 + k_32 * C_3 + k_52 * C_5 - (k_21 + k_23 + k_25) * C_2
  d(C_3)/dtime = k_23 * C_2 + k_43 * C_4 - (k_32 + k_34) * C_3
  d(C_4)/dtime = k_34 * C_3 + k_54 * C_5 - (k_45 + k_43) * C_4
  d(C_5)/dtime = k_45 * C_4 + k_65 * C_6 + k_25 * C_2 - (k_54 + k_52 + k_56) * C_5
  d(C_6_temp)/dtime = k_16 * C_1 + k_56 * C_5 - (k_61 + k_65) * C_6_temp
  C_6 = C_T - (C_1 + C_2 + C_3 + C_4 + C_5)
Component king_altman_states
  C1_sum = k_21 * k_32 * k_43 * k_54 * k_65 + k_21 * k_34 * k_45 * k_52 * k_65 + k_21 * k_32 * k_45 * k_52 * k_65 + k_21 * k_32 * k_43 * k_52 * k_65 + k_25 * k_34 * k_45 * k_56 * k_61 + k_23 * k_34 * k_45 * k_56 * k_61 + k_21 * k_34 * k_45 * k_56 * k_61 + k_25 * k_32 * k_45 * k_56 * k_61 + k_21 * k_32 * k_45 * k_56 * k_61 + k_25 * k_32 * k_43 * k_56 * k_61 + k_21 * k_32 * k_43 * k_56 * k_61 + k_21 * k_32 * k_43 * k_54 * k_61 + k_21 * k_34 * k_45 * k_52 * k_61 + k_21 * k_32 * k_45 * k_52 * k_61 + k_21 * k_32 * k_43 * k_52 * k_61
  C2_sum = k_16 * k_32 * k_43 * k_54 * k_65 + k_12 * k_32 * k_43 * k_54 * k_65 + k_16 * k_34 * k_45 * k_52 * k_65 + k_12 * k_34 * k_45 * k_52 * k_65 + k_16 * k_32 * k_45 * k_52 * k_65 + k_12 * k_32 * k_45 * k_52 * k_65 + k_16 * k_32 * k_43 * k_52 * k_65 + k_12 * k_32 * k_43 * k_52 * k_65 + k_12 * k_34 * k_45 * k_56 * k_61 + k_12 * k_32 * k_45 * k_56 * k_61 + k_12 * k_32 * k_43 * k_56 * k_61 + k_12 * k_32 * k_43 * k_54 * k_61 + k_12 * k_34 * k_45 * k_52 * k_61 + k_12 * k_32 * k_45 * k_52 * k_61 + k_12 * k_32 * k_43 * k_52 * k_61
  C3_sum = k_16 * k_25 * k_43 * k_54 * k_65 + k_12 * k_25 * k_43 * k_54 * k_65 + k_16 * k_23 * k_43 * k_54 * k_65 + k_12 * k_23 * k_43 * k_54 * k_65 + k_16 * k_21 * k_43 * k_54 * k_65 + k_16 * k_23 * k_45 * k_52 * k_65 + k_12 * k_23 * k_45 * k_52 * k_65 + k_16 * k_23 * k_43 * k_52 * k_65 + k_12 * k_23 * k_43 * k_52 * k_65 + k_12 * k_23 * k_45 * k_56 * k_61 + k_12 * k_23 * k_43 * k_56 * k_61 + k_12 * k_25 * k_43 * k_54 * k_61 + k_12 * k_23 * k_43 * k_54 * k_61 + k_12 * k_23 * k_45 * k_52 * k_61 + k_12 * k_23 * k_43 * k_52 * k_61
  C4_sum = k_16 * k_25 * k_34 * k_54 * k_65 + k_12 * k_25 * k_34 * k_54 * k_65 + k_16 * k_23 * k_34 * k_54 * k_65 + k_12 * k_23 * k_34 * k_54 * k_65 + k_16 * k_21 * k_34 * k_54 * k_65 + k_16 * k_25 * k_32 * k_54 * k_65 + k_12 * k_25 * k_32 * k_54 * k_65 + k_16 * k_21 * k_32 * k_54 * k_65 + k_16 * k_23 * k_34 * k_52 * k_65 + k_12 * k_23 * k_34 * k_52 * k_65 + k_12 * k_23 * k_34 * k_56 * k_61 + k_12 * k_25 * k_34 * k_54 * k_61 + k_12 * k_23 * k_34 * k_54 * k_61 + k_12 * k_25 * k_32 * k_54 * k_61 + k_12 * k_23 * k_34 * k_52 * k_61
  C5_sum = k_16 * k_25 * k_34 * k_45 * k_65 + k_12 * k_25 * k_34 * k_45 * k_65 + k_16 * k_23 * k_34 * k_45 * k_65 + k_12 * k_23 * k_34 * k_45 * k_65 + k_16 * k_21 * k_34 * k_45 * k_65 + k_16 * k_25 * k_32 * k_45 * k_65 + k_12 * k_25 * k_32 * k_45 * k_65 + k_16 * k_21 * k_32 * k_45 * k_65 + k_16 * k_25 * k_32 * k_43 * k_65 + k_12 * k_25 * k_32 * k_43 * k_65 + k_16 * k_21 * k_32 * k_43 * k_65 + k_12 * k_25 * k_34 * k_45 * k_61 + k_12 * k_23 * k_34 * k_45 * k_61 + k_12 * k_25 * k_32 * k_45 * k_61 + k_12 * k_25 * k_32 * k_43 * k_61
  C6_sum = k_16 * k_25 * k_34 * k_45 * k_56 + k_12 * k_25 * k_34 * k_45 * k_56 + k_16 * k_23 * k_34 * k_45 * k_56 + k_12 * k_23 * k_34 * k_45 * k_56 + k_16 * k_21 * k_34 * k_45 * k_56 + k_16 * k_25 * k_32 * k_45 * k_56 + k_12 * k_25 * k_32 * k_45 * k_56 + k_16 * k_21 * k_32 * k_45 * k_56 + k_16 * k_25 * k_32 * k_43 * k_56 + k_12 * k_25 * k_32 * k_43 * k_56 + k_16 * k_21 * k_32 * k_43 * k_56 + k_16 * k_21 * k_32 * k_43 * k_54 + k_16 * k_21 * k_34 * k_45 * k_52 + k_16 * k_21 * k_32 * k_45 * k_52 + k_16 * k_21 * k_32 * k_43 * k_52
  C_sum = C1_sum + C2_sum + C3_sum + C4_sum + C5_sum + C6_sum
  C1 = C_T * C1_sum / C_sum
  C2 = C_T * C2_sum / C_sum
  C3 = C_T * C3_sum / C_sum
  C4 = C_T * C4_sum / C_sum
  C5 = C_T * C5_sum / C_sum
  C6 = C_T * C6_sum / C_sum
Component NBC_current
  I_NaGl_pSS = (-F) * (n * z_Na * alpha_p * (k_12 * C_1 - k_21 * C_2) + z_c * delta * (k_16 * C_1 - k_61 * C_6) + n * z_Na * alpha_pp * (k_56 * C_5 - k_65 * C_6))
  I_NaGl_SS = (-F) * (z_c * (k_16 * C1 - k_61 * C6) + (z_c + z_Na * n) * (k_25 * C2 - k_52 * C5) + (z_c + z_Na * n) * (k_34 * C3 - k_43 * C4))
  J_Na = k_25 * C2 - k_52 * C5 + k_34 * C3 - k_43 * C4
Component phenomonological_constants
  lambda = ks_12 * k0_23 * k_43 * k_54 * k_65 + ks_12 * k0_23 * k_34 * k_54 * k_65 + ks_12 * k0_23 * k_45 * k_52 * k_65 + ks_12 * k0_23 * k_43 * k_52 * k_65 + ks_12 * k0_23 * k_34 * k_52 * k_65 + ks_12 * k0_23 * k_34 * k_45 * k_65 + ks_12 * k0_23 * k_45 * k_56 * k_61 + ks_12 * k0_23 * k_43 * k_56 * k_61 + ks_12 * k0_23 * k_34 * k_56 * k_61 + ks_12 * k0_23 * k_43 * k_54 * k_61 + ks_12 * k0_23 * k_34 * k_54 * k_61 + ks_12 * k0_23 * k_45 * k_52 * k_61 + ks_12 * k0_23 * k_43 * k_52 * k_61 + ks_12 * k0_23 * k_34 * k_52 * k_61 + ks_12 * k0_23 * k_34 * k_45 * k_61 + ks_12 * k0_23 * k_34 * k_45 * k_56
  chi = 1 / lambda * (ks_12 * k_32 * k_43 * k_54 * k_65 + ks_12 * k_25 * k_43 * k_54 * k_65 + ks_12 * k_25 * k_34 * k_54 * k_65 + ks_12 * k_25 * k_32 * k_54 * k_65 + ks_12 * k_34 * k_45 * k_52 * k_65 + ks_12 * k_32 * k_45 * k_52 * k_65 + ks_12 * k_32 * k_43 * k_52 * k_65 + ks_12 * k_25 * k_34 * k_45 * k_65 + ks_12 * k_25 * k_32 * k_45 * k_65 + ks_12 * k_25 * k_32 * k_43 * k_65 + ks_12 * k_34 * k_45 * k_56 * k_61 + ks_12 * k_32 * k_45 * k_56 * k_61 + ks_12 * k_32 * k_43 * k_56 * k_61 + ks_12 * k_32 * k_43 * k_54 * k_61 + ks_12 * k_25 * k_43 * k_54 * k_61 + ks_12 * k_25 * k_34 * k_54 * k_61 + ks_12 * k_25 * k_32 * k_54 * k_61 + ks_12 * k_34 * k_45 * k_52 * k_61 + ks_12 * k_32 * k_45 * k_52 * k_61 + ks_12 * k_32 * k_43 * k_52 * k_61 + ks_12 * k_25 * k_34 * k_45 * k_61 + ks_12 * k_25 * k_32 * k_45 * k_61 + ks_12 * k_25 * k_32 * k_43 * k_61 + ks_12 * k_25 * k_34 * k_45 * k_56 + ks_12 * k_25 * k_32 * k_45 * k_56 + ks_12 * k_25 * k_32 * k_43 * k_56)
  beta = 1 / lambda * (k0_23 * k_16 * k_43 * k_54 * k_65 + k0_23 * k_16 * k_34 * k_54 * k_65 + k0_23 * k_16 * k_45 * k_52 * k_65 + k0_23 * k_16 * k_43 * k_52 * k_65 + k0_23 * k_16 * k_34 * k_52 * k_65 + k0_23 * k_16 * k_34 * k_45 * k_65 + k0_23 * k_34 * k_45 * k_56 * k_61 + k0_23 * k_16 * k_34 * k_45 * k_56)
  alpha = 1 / lambda * (k_21 * k_32 * k_43 * k_54 * k_65 + k_16 * k_32 * k_43 * k_54 * k_65 + k_16 * k_25 * k_43 * k_54 * k_65 + k_16 * k_21 * k_43 * k_54 * k_65 + k_16 * k_25 * k_34 * k_54 * k_65 + k_16 * k_21 * k_34 * k_54 * k_65 + k_16 * k_25 * k_32 * k_54 * k_65 + k_16 * k_21 * k_32 * k_54 * k_65 + k_21 * k_34 * k_45 * k_52 * k_65 + k_16 * k_34 * k_45 * k_52 * k_65 + k_21 * k_32 * k_45 * k_52 * k_65 + k_16 * k_32 * k_45 * k_52 * k_65 + k_21 * k_32 * k_43 * k_52 * k_65 + k_16 * k_32 * k_43 * k_52 * k_65 + k_16 * k_25 * k_34 * k_45 * k_65 + k_16 * k_21 * k_34 * k_45 * k_65 + k_16 * k_25 * k_32 * k_45 * k_65 + k_16 * k_21 * k_32 * k_45 * k_65 + k_16 * k_25 * k_32 * k_43 * k_65 + k_16 * k_21 * k_32 * k_43 * k_65 + k_25 * k_34 * k_45 * k_56 * k_61 + k_21 * k_34 * k_45 * k_56 * k_61 + k_25 * k_32 * k_45 * k_56 * k_61 + k_21 * k_32 * k_45 * k_56 * k_61 + k_25 * k_32 * k_43 * k_56 * k_61 + k_21 * k_32 * k_43 * k_56 * k_61 + k_21 * k_32 * k_43 * k_54 * k_61 + k_21 * k_34 * k_45 * k_52 * k_61 + k_21 * k_32 * k_45 * k_52 * k_61 + k_21 * k_32 * k_43 * k_52 * k_61 + k_16 * k_25 * k_34 * k_45 * k_56 + k_16 * k_21 * k_34 * k_45 * k_56 + k_16 * k_25 * k_32 * k_45 * k_56 + k_16 * k_21 * k_32 * k_45 * k_56 + k_16 * k_25 * k_32 * k_43 * k_56 + k_16 * k_21 * k_32 * k_43 * k_56 + k_16 * k_21 * k_32 * k_43 * k_54 + k_16 * k_21 * k_34 * k_45 * k_52 + k_16 * k_21 * k_32 * k_45 * k_52 + k_16 * k_21 * k_32 * k_43 * k_52)
  gamma = 1 / lambda * (k_16 * k_21 * k_32 * k_43 * k_54 * k_65 + k_16 * k_21 * k_34 * k_45 * k_52 * k_65 + k_16 * k_21 * k_32 * k_45 * k_52 * k_65 + k_16 * k_21 * k_32 * k_43 * k_52 * k_65)
  phi = 1 / lambda * ((-ks_12) * k_25 * k_34 * k_45 * k_56 * k_61 - ks_12 * k_25 * k_32 * k_45 * k_56 * k_61 - ks_12 * k_25 * k_32 * k_43 * k_56 * k_61)
  epsilon = 1 / lambda * (-ks_12) * k0_23 * k_34 * k_45 * k_56 * k_61
  Imax_gluc = 2 * F * C_T * epsilon * Na_o / (beta + Na_o)
  Imax_Na = 2 * F * C_T * (phi + epsilon * glucose_o) / (chi + glucose_o)
  Khalf_gluc = (alpha + chi * Na_o) / (beta + Na_o)
  Khalf_Na = (alpha + beta * glucose_o) / (chi + glucose_o)